Genes regulated by Survivin in ITD-Flt3+KSL cells and deregulated in LSC are mapped on functional signaling network associated with epidermal growth factor receptor signaling pathway
Survivin Selectively Modulates Genes Deregulated in Human Leukemia Stem Cells. Seiji Fukuda, et al. J Oncol. 2011;2011:946936. PMC3021862, F4

Genes regulated by Survivin in ITD-Flt3+KSL cells and deregulated in LSC are mapped on functional signaling network associated with epidermal growth factor receptor signaling pathway. Epidermal growth factor receptor signaling pathway (EGFR) is significantly enriched in the shared genes associated with LSC and Survivin signaling by pathway enrichment analysis in KEGG and Gene Ontology database. Our analysis shows that 13 molecules shared by LSC and Survivin signaling are mapped on a functional signaling network associated with EGFR. The network was created based on KEGG database using Cytoscape software. Green circle and red circle represents downregulation and upregulation by Survivin gene deletion, respectively.

Text mining of the figure suggests these Homo sapiens genes: SPIRE1, IL15, GNRHR, VWF, GNAQ, RHOA, FGR, SRC, EGFR, GRB2, CDC42, STK3, RAF1, CREM, ETS2, MAPK14
